Text mining of the figure suggests these Homo sapiens genes: SRC, NOX1, NOXA1

Caption: . Proposed model for the regulation of oxaliplatin effects by calpains, Nox1 and p38 in sensitive and resistant colorectal cancer cells.
Paper: Reversion of resistance to oxaliplatin by inhibition of p38 MAPK in colorectal cancer cell lines: involvement of the calpain / Nox1 pathway. Mathieu Chocry, et al. Oncotarget. 2017 Nov 28;8(61):103710-103730. PMC5732761, Figure 8
Pathway figure: Reversion of resistance to oxaliplatin by inhibition of p38 MAPK in colorectal cancer cell lines: involvement of the calpain / Nox1 pathway
